A compound

[Properties]
  Formula: C22H20O8
  Exact mass: 412.1158
  Mol weight: 412.39

[Classification]
  Phytochemical compounds > Phenylpropanoids > Lignans > Lignans

This compound is Podophyllotoxone.
KEGG compound C10875

[Cross-references]
  CAS: 477-49-6
  PubChem: 13058
  ChEBI: 8281
  KNApSAcK: C00002620
  J-GLOBAL: J398.679I
